Gluconeogenesis in Methylobacterium radiotolerans (strain ATCC 27329 / DSM 1819 / JCM 2831 / NBRC 15690 / NCIMB 10815 / 0-1)

Class: Carbohydrate biosynthesis

Member: Fructose-1,6-bisphosphatase class 1, gene fbp (Mrad2831_3559), UniProt B1LUU9, EC 3.1.3.11
  beta-D-fructose 1,6-bisphosphate + H2O = beta-D-fructose 6-phosphate + phosphate [RHEA:11064]
  Cofactors: Mg(2+)
  Location: Cytoplasm
  Evidence for the pathway: by sequence model
Member: Phosphoenolpyruvate carboxykinase (ATP), gene pckA (Mrad2831_3144), UniProt B1M6N5, EC 4.1.1.49
  oxaloacetate + ATP = phosphoenolpyruvate + ADP + CO2 [RHEA:18617]
  Cofactors: Mn(2+)
  Location: Cytoplasm
  Function: Involved in the gluconeogenesis. Catalyzes the conversion of oxaloacetate (OAA) to phosphoenolpyruvate (PEP) through direct phosphoryl transfer between the nucleoside triphosphate and OAA.
  Evidence for the pathway: by sequence model
